Pathway figure: Source of IL-33 and the IL-33/ST2 signaling pathway
Paper: The Contradictory Role of Interleukin-33 in Immune Cells and Tumor Immunity. Xujun Zhang, et al. Cancer Manag Res. 2020;12:7527-7537. PMC7457384, F1
Possible Homo sapiens genes, matched automatically to the figure's text: IL33, ST2, MYD88

Caption: Source of IL-33 and the IL-33/ST2 signaling pathway. The biologically activation of IL-33 could be released during necrosis and apoptosis from fibroblasts, epithelial cells and endothelial cells. IL-33 could bind the receptor complex and result in the activation and recruitment of Myd88, IRAK1/4 and TRAF6, cause the response of NF‑kB, MAPK, causing inflammatory responses.
